CBS protein (gene CBS, UniProt A7MBF8, BMDBP01365)

Organism: Bos taurus
Type: enzyme
General function: Amino acid transport and metabolism

Associated metabolites
Pyridoxal 5'-phosphate